Organism: Saccharomyces cerevisiae
Category: Metabolite Pathway / Metabolic

## Summary
The biosynthesis of cardiolipin (CL) begins in the endoplasmic reticulum. Glycerone phosphate interacts with an NADPH resulting in the release of NADP and glycerol 3-phosphate. Glycerol 3-phosphate reacts with glycerol-3-phosphate O-acyltransferase resulting in the release of 1-acyl-sn-glycerol 3-phosphate (lysophosphatidic acid or LysoPA). The resulting compound reacts with an acyl-CoA via lysophosphatidate acyltransferase, resulting in the release of a phosphatidic acid (PA or 1,2-diacyl-sn-glycerol 3-phosphate). Phosphatidic acid is transported to the mitochondrial outer membrane. Once in, it gets transported into the mitochondrial inner membrane. The phosphatidic acid reacts with cytidine triphosphate through a phosphatidate cytidyltransferase resulting in the release of a CDP-diacylglycerol (CDP-DG). The resulting compound reacts with a glycerol 3-phosphate through a CDP-diacylglycerol-glycerol-3-phosphate 3-phosphatidyltransferase resulting in the release of cytidine monophosphate and phosphatidylglycerophosphate (PGP). PGP reacts with phosphatidylglycerophosphatase GEP4 resulting in the release of phosphatidylglycerol (PG). PG reacts with a CDP-DG through a cardiolipin synthase resulting in the release of CL and cytidine monophosphate. Cardiolipin remodelling begins with the removal of an acyl chain to form 1-monolysocardiolipin (1-MLCL) via the lipase Cld1p. This is followed by the enzyme Taz1p transferring an acyl chain from a phospholipid (e.g. phosphatidylcholine) to reform cardiolipin.

## Proteins
Glycerol-3-phosphate O-acyltransferase 2 (GPT2, P36148); Glycerol-3-phosphate O-acyltransferase 1 (SCT1, P32784); acyl-CoA:lyso-phospholipid acyltransferase (ALE1, Q08548); Probable 1-acyl-sn-glycerol-3-phosphate acyltransferase (SLC1, P33333); Lipase 4 (TGL4, P36165); Lysophosphatidic acid:oleoyl-CoA acyltransferase 1 (LOA1, Q06508); Lipase 5 (TGL5, Q12043); CDP-diacylglycerol--glycerol-3-phosphate 3-phosphatidyltransferase (PGS1, P25578); Phosphatidate cytidylyltransferase, mitochondrial (TAM41, P53230); Phosphatidylglycerophosphatase GEP4, mitochondrial (GEP4, P38812); Protein UPS1, mitochondrial (UPS1, Q05776); Mitochondrial distribution and morphology protein 34 (MDM34, P53083); Phosphatidate cytidylyltransferase (CDS1, P38221); Mitochondrial distribution and morphology protein 35 (MDM35, O60200); Maintenance of mitochondrial morphology protein 1 (MMM1, P41800); Mitochondrial distribution and morphology protein 10 (MDM10, P18409); Mitochondrial distribution and morphology protein 12 (MDM12, Q92328); Cardiolipin synthase (CMP-forming) (CRD1, Q07560); lipase Cldp1 (CENPK1137D_3078, N1P9W4); transacylase Taz1p (CENPK1137D_1833, N1NWI7)

## Metabolites
1,2-diacyl-sn-glycerol 3-phosphate; 1-Monolysocardiolipin; 1-acyl-sn-glycerol 3-phosphate; 2-Monolysocardiolipin; Coenzyme A; Cytidine monophosphate; Cytidine triphosphate; Glycerol 3-phosphate; Glycerone phosphate; Hydrogen Ion; NADP; NADPH; Phosphate; Pyrophosphate; Water; a CDP-diacylglycerol; a cardiolipin; an L-1-phosphatidyl-glycerol; an L-1-phosphatidylglycerol-phosphate; long-chain fatty acyl-CoA

## Steps
1. Hydrogen Ion + NADPH + Glycerone phosphate => NADP + Glycerol 3-phosphate; in Endoplasmic Reticulum
2. long-chain fatty acyl-CoA + Glycerol 3-phosphate => 1-acyl-sn-glycerol 3-phosphate + Coenzyme A; catalysed by Glycerol-3-phosphate O-acyltransferase (GPT2, SCT1); in Endoplasmic Reticulum
3. long-chain fatty acyl-CoA + 1-acyl-sn-glycerol 3-phosphate => 1,2-diacyl-sn-glycerol 3-phosphate + Coenzyme A; catalysed by oleoyl-CoA: lysophosphatidate acyltransferase (ALE1, TGL4, TGL5, LOA1, SLC1); EC 2.3.1.23,2.3.1.51; in Endoplasmic Reticulum
4. Transport: 1,2-diacyl-sn-glycerol 3-phosphate [Mitochondrial Outer Membrane] => 1,2-diacyl-sn-glycerol 3-phosphate [Mitochondrial Inner Membrane]; transporter: Ups1/Mdm35p heterodimer (UPS1, MDM35)
5. Transport: 1,2-diacyl-sn-glycerol 3-phosphate [Endoplasmic Reticulum] => 1,2-diacyl-sn-glycerol 3-phosphate [Mitochondrial Outer Membrane]; transporter: ERMES COMPLEX (MMM1, MDM12, MDM10, MDM34)
6. Cytidine triphosphate + Hydrogen Ion + 1,2-diacyl-sn-glycerol 3-phosphate => Pyrophosphate + a CDP-diacylglycerol; catalysed by Phosphatidate cytidylyltransferase (TAM41, CDS1); in Mitochondrial Inner Membrane
7. Glycerol 3-phosphate + a CDP-diacylglycerol => Cytidine monophosphate + Hydrogen Ion + an L-1-phosphatidylglycerol-phosphate; catalysed by CDP-diacylglycerol--glycerol-3-phosphate 3-phosphatidyltransferase (PGS1)
8. an L-1-phosphatidylglycerol-phosphate + Water => Phosphate + an L-1-phosphatidyl-glycerol; catalysed by Phosphatidylglycerophosphatase GEP4, mitochondrial (GEP4); in Mitochondrial Inner Membrane
9. a CDP-diacylglycerol + an L-1-phosphatidyl-glycerol => Cytidine monophosphate + a cardiolipin + Hydrogen Ion; catalysed by Cardiolipin synthase (CMP-forming) (CRD1); in Mitochondrial Inner Membrane
10. a cardiolipin => 1-Monolysocardiolipin; catalysed by lipase Cldp1 (CENPK1137D_3078); in Mitochondrial Inner Membrane
11. 1-Monolysocardiolipin => 2-Monolysocardiolipin; in Mitochondrial Inner Membrane
12. Transport: 2-Monolysocardiolipin [Mitochondrial Inner Membrane] => 2-Monolysocardiolipin [Mitochondrial Outer Membrane]
13. 2-Monolysocardiolipin => a cardiolipin; catalysed by transacylase Taz1p (CENPK1137D_1833); in Mitochondrial Outer Membrane

## References
PMID 24184646, PMID 8089172, PMID 8810043, PMID 9169871, PMID 9024686, PMID 9169874, PMID 24374639, PMID 8089171, PMID 7941740, PMID 7731988, PMID 9290212, PMID 9169869, PMID 14562095, PMID 8091862

Pathway: Cardiolipin Biosynthesis (SMP0002343, PW002431)